RHEA:82747: 3-O-(beta-D-glucopyranosyl)-isomotiol + 2 reduced [NADPH--hemoprotein reductase] + 2 O2 = 2-deacetoxyfuscoatroside + 2 oxidized [NADPH--hemoprotein reductase] + 2 H2O + 3 H(+)

Left side:
- 3-O-(beta-D-glucopyranosyl)-isomotiol [3-O-(β-D-glucopyranosyl)-isomotiol]: CHEBI:232474; formula C36H60O6, charge 0; SMILES CC(C)[C@H]1CC[C@@H]2[C@]1(C)CC[C@]1(C)C3=C(CC[C@@]21C)[C@@]1(C)CC[C@H](O[C@@H]2O[C@H](CO)[C@@H](O)[C@H](O)[C@H]2O)C(C)(C)[C@@H]1CC3
- 2 x reduced [NADPH--hemoprotein reductase]: GENERIC:11964; reactive part FMNH2 (CHEBI:57618)
- 2 x O2 [dioxygen]: CHEBI:15379; formula O2, charge 0; SMILES O=O
Right side:
- 2-deacetoxyfuscoatroside: CHEBI:232478; formula C36H59O8, charge -1; SMILES CC(C)[C@@H](C)[C@@]1(C)CC[C@]2(C)C3=C(CC[C@@]2(C)[C@@H]1C(=O)[O-])[C@@]1(C)CC[C@H](O[C@@H]2O[C@H](CO)[C@@H](O)[C@H](O)[C@H]2O)C(C)(C)[C@@H]1CC3
- 2 x oxidized [NADPH--hemoprotein reductase]: GENERIC:11965; reactive part FMN (CHEBI:58210)
- 2 x H2O [water]: CHEBI:15377; formula H2O, charge 0; SMILES O
- 3 x H(+) [hydron]: CHEBI:15378; formula H, charge 1; SMILES [H+]
Reaction SMILES (left to right): [H][C@@]12CC[C@H](C(C)C)[C@@]1(C)CC[C@]1(C)C3=C(CC[C@@]21C)[C@@]1(C)CC[C@H](O[C@@H]2O[C@H](CO)[C@@H](O)[C@H](O)[C@H]2O)C(C)(C)[C@]1([H])CC3.CC1=C(C)C=C2C(=C1)NC1=C(NC(=O)NC1=O)N2C[C@H](O)[C@H](O)[C@H](O)COP(=O)([O-])[O-].CC1=C(C)C=C2C(=C1)NC1=C(NC(=O)NC1=O)N2C[C@H](O)[C@H](O)[C@H](O)COP(=O)([O-])[O-].O=O.O=O>>[H][C@@]12CCC3=C(CC[C@@]4(C)[C@H](C(=O)[O-])[C@@](C)([C@H](C)C(C)C)CC[C@]34C)[C@@]1(C)CC[C@H](O[C@@H]1O[C@H](CO)[C@@H](O)[C@H](O)[C@H]1O)C2(C)C.CC1=C(C)C=C2C(=C1)/N=C1/C(=O)[N-]C(=O)N=C1N2C[C@H](O)[C@H](O)[C@H](O)COP(=O)([O-])[O-].CC1=C(C)C=C2C(=C1)/N=C1/C(=O)[N-]C(=O)N=C1N2C[C@H](O)[C@H](O)[C@H](O)COP(=O)([O-])[O-].[H]O[H].[H]O[H].[H+].[H+].[H+]
Status: approved, chemically balanced.

Enzymes curated in Swiss-Prot (1 proteins, 1 organisms):
- Humicola fuscoatra (Tomato root rot fungus): fsoE, Cytochrome P450 monooxygenase fsoE (P9WEG9; physiological direction left-to-right; experimental; PMID:38654452)

Literature: PMID:38654452
